Magnoline
KEGG compound C06515

[Properties]
  Formula: C36H40N2O6
  Exact mass: 596.2886
  Mol weight: 596.71

[Cross-references]
  CAS: 6859-66-1
  PubChem: 8746
  KNApSAcK: C00025880
  NIKKAJI: J8.848J
